Cefaloridine (cpd08560) in ModelSEED biochemistry

formula C19H17N3O4S2, charge 0, mass 415.0; SMILES O=C(Cc1cccs1)N[C@@H]1C(=O)N2C(C(=O)[O-])=C(C[n+]3ccccc3)CS[C@H]12; InChIKey CZTQZXZIADLWOZ-CRAIPNDOSA-N

Synonyms: Cefaloridin; Cefalorizin; Cepaloridin; Cephaloridin; Cephaloridine; Cephaloridinum; Glaxoridin; Kefloridin

KEGG C11754; MetaCyc CPD-9228

Formed in:
- H2O [inside] + ATP [inside] + Cefaloridine [inside] => ADP [inside] + Phosphate [inside] + H+ [inside] + Cefaloridine [outside] (rxn18860, EC 3.6.3.44)